Prostanoid biosynthetic process 2 (Mouse)
Organism: Mus musculus
Type: Gene Ontology causal activity model
Gene products: Ptgs1, Tbxas1

Activities:
1. oxidoreductase activity, acting on paired donors, with incorporation or reduction of molecular oxygen, enabled by Ptgs1 [direct assay: PMID 8914934]
   dioxygen + arachidonate => prostaglandin G2

2. peroxidase activity, enabled by Ptgs1 [direct assay: PMID 8914934]
   hydron + prostaglandin G2 => water + prostaglandin H2

3. thromboxane-A synthase activity, enabled by Tbxas1 [mutant phenotype: PMID 24009185]
   prostaglandin H2 + prostaglandin H2 => 12(S)-HHTrE(1-) + malonaldehyde
   occurs in: endoplasmic reticulum lumen [PMID 7688225]
   part of: prostanoid biosynthetic process (primary output 12(S)-HHTrE(1-)) [PMID 24009185]
Other statements:
- prostaglandin-endoperoxide synthase activity (made of oxidoreductase activity, acting on paired donors, with incorporation or reduction of molecular oxygen, peroxidase activity; part of prostanoid biosynthetic process (primary output 12(S)-HHTrE(1-)); occurs in endoplasmic reticulum lumen) [direct assay, mutant phenotype, sequence orthology: PMID 18378794, PMID 24009185, PMID 8914934]